heptadecenoyl ACP (C17:1ACP) (cpd17021) in ModelSEED biochemistry

formula C17H31OX, charge 0, mass 252.0

Formed in:
- ATP + ACP + heptadecenoate (n-C17:1) <=> PPi + AMP + heptadecenoyl ACP (C17:1ACP) (rxn13655, EC 6.2.1.20)
- 13 NADPH + 20 H+ + Propionyl-CoA + 7 Malonyl-acyl-carrierprotein- <=> 7 H2O + 13 NADP + CoA + 7 CO2 + 6 ACP + heptadecenoyl ACP (C17:1ACP) (rxn13674, EC 2.3.1.41)
Consumed in:
- Glycerol-3-phosphate + 0.25 Octadecenoyl-ACP + 0.38 Hexadecenoyl-ACP + 0.02 Octadecanoyl-ACP + 0.13 Palmitoyl-ACP + 0.13 Iso-C17:0 ACP + 0.07 Iso-C13:0 ACP + 0.12 Iso-C14:0 ACP + 0.33 iso-C15:0 ACP + 0.15 Iso-C16:0 ACP + 0.03 heptadecanoyl-ACP (n-C17:0ACP) + 0.25 heptadecenoyl ACP (C17:1ACP) + 0.02 pentadecanoyl-ACP (n-C15:0ACP) + 0.12 pentadecenoyl-ACP (C15:1ACP) <=> 1,2-diacyl-sn-glycerol 3-phosphate + 2 ACP (rxn13736)